A drug

## Properties
  Formula: C25H35NO4S
  Exact mass: 445.2287
  Mol weight: 445.62

## Efficacy
  Antiviral, NS5B polymerase inhibitor

## Targets
  HCV NS5B polymerase

## Pathways of the targets
  Viral genome structure (ko03230)
  Viral replication (ko03240)
  Hepatitis C (ko05160)

## Class
  Antiviral
  DG03198  Anti-HCV agent
  DG02000  HCV NS5B polymerase inhibitor

Name of this drug: Lomibuvir (USAN/INN)
KEGG drug D10425

## Classification
  Drug groups > Antiviral > DG03198  Anti-HCV agent > DG02000  HCV NS5B polymerase inhibitor
  Antimicrobials > Antivirals > Genome replication inhibitor > HCV NS5A/NS5B inhibitor

## Comment
  Treatment of hepatitis C

## Cross-references
  CAS: 1026785-55-6
  PubChem: 172232518
